Protoheme biosynthesis in Shigella dysenteriae serotype 1 (strain Sd197)

Class: Porphyrin-containing compound metabolism

Sub-pathway: protoheme from protoporphyrin-IX
Step 1 of 1: Ferrochelatase, gene hemH (SDY_0444), UniProt Q32J55, EC 4.98.1.1
  heme b + 2 H(+) = protoporphyrin IX + Fe(2+) [RHEA:22584]
  Location: Cytoplasm
  Evidence for the pathway: by sequence model
